Pathway figure: Treg suppression of conventional T cells
Paper: Neuroinflammation: extinguishing a blaze of T cells. Nail Benallegue, et al. Immunol Rev. ;311(1):151-176. PMC9489683, F3
Possible Homo sapiens genes, matched automatically to the figure's text: APC, NRP1, FGL2, TIGIT, LAG3, CD80, CD86, HPGD, CD28, FAS, AHR, STAT3

Caption: eTreg directly suppress Tconv cells through secretion of soluble mediators including immunosuppressive cytokines IL-10, IL-35, and TGF-β, through TIGIT-induced secretion of Fgl2, via enzymatic catabolism of soluble ATP and PGE2, and through scavenging of IL-2 in the milieu. Furthermore, eTregs induce a tolerogenic profile in APCs, triggering indirect suppression of Tconv activation, proliferation, and transcription of their pro-inflammatory factors. Indeed, eTregs induce expression of IDO in APCs, which activates the kynurenine pathway via CTLA-4 binding and results in tryptophan deprivation, reduced antigen presentation upon LAG-3 ligation, and decreased Tconv co-stimulatory signaling via CTLA-4. eTregs can also trigger death of the targeted cell upon binding to the death receptors FAS and TRAIL and by secretion of perforin and granzyme. Reinforcement of the eTreg phenotype occurs via PD-1/PD-L1 engagement, semaphorin 4 binding to Nrp1, and IL-2-mediated signaling.A2A: adenosine A2A receptor; AhR: aryl hydrocarbon receptor; APC: antigen-presenting cell; cAMP: cyclic adenosine monophosphate; CREB: C-responsive element binding; CTLA-4: cytotoxic T-lymphocyte-associated protein 4; eATP: extracellular adenosine triphosphate; eTreg : effector regulatory T cell; Fgl2: fibrinogen-like protein 2; GCN2: general control nonderepressible 2; HPGD: 15-hydroxyprostaglandin dehydrogenase; IDO: indoleamine 2,3-dioxygenase; LAG-3: lymphocyte-activation gene-3; MHC II: major histocompatibility complex II; mToRC: mammalian target of rapamycin; NFAT: nuclear factor of activated T cells; NF-κb: nuclear factor kappa-light-chain-enhancer of activated B cells; Nrp1: Neuropillin 1; PPARγ: peroxisome proliferator-activated receptor-γ; PD-1: programmed cell death protein 1; PD-L1: programmed death-ligand 1; PGE2: prostaglandin E2; STAT: signal transducer and activator of transcription; Tconv: conventional T cell; TCR: T cell-receptor; TGF-β: transforming growth factor beta; TIGIT: T cell immunoreceptor with Ig and ITIM domain; TRAIL: TNF-related apoptosis-inducing ligand.
